PTF1A (pancreas associated transcription factor 1a)
Homo sapiens, OmniPath curated transcription factor targets

Targets, with the resources that list them (1):
- CEL (carboxyl ester lipase): CollecTRI, DoRothEA, TRRUST; PMID 11023822
